Complex: Sfb3p/Sec23p complex
Organism: Saccharomyces cerevisiae S288C
Source: CYC2008 curated catalogue

Subunits:
SEC23
SFB3

Method: Two-hybrid,Affinity Capture-Western
References: PMID 10330397